PERK-mediated ER stress pathway
Disparity among neural injury models and the unfolded protein response. Aric Flint Logsdon, et al. J Neurol Disord Stroke. ;2(3):1074. PMC4896636, F1

PERK-mediated ER stress pathway. Link ER stress activation to apoptosis and neurodegeneration. Includes pharmacological tools (Salubrinal and Guanabenz) to manipulate downstream components following TBI.
